MNXR156390: Transport of 5-Amino-2-Oxopentanoic Acid, Extracellular

Reaction: 5-amino-2-oxopentanoate (MNXM1714) [side 1] = 5-amino-2-oxopentanoate (MNXM1714) [side 2]
Mass and charge balanced. Transport between compartments.
Compounds:
- 5-amino-2-oxopentanoate (MNXM1714; chebi:58802), C5H9NO3, charge 0, SMILES [NH3+]CCCC(=O)C(=O)[O-]

The same reaction in each source database:
- BiGG 5A2OPNTNte (Transport of 5-Amino-2-Oxopentanoic Acid, Extracellular): 5-Amino-2-oxopentanoate [extracellular] = 5-Amino-2-oxopentanoate [cytosol]
- BiGG 5A2OPNTNtx (Transport of 5-Amino-2-Oxopentanoic Acid, Peroxisome): 5-Amino-2-oxopentanoate [cytosol] = 5-Amino-2-oxopentanoate [peroxisome]
- BiGG EX_5a2opntn_e (Exchange of 5-Amino-2-Oxopentanoic Acid): 5-Amino-2-oxopentanoate [model boundary] = 5-Amino-2-oxopentanoate [extracellular]
- VMH 5A2OPNTNte: 5-amino-2-oxopentanoic acid [cytosol] => 5-amino-2-oxopentanoic acid [extracellular]
- VMH 5A2OPNTNtx: 5-amino-2-oxopentanoic acid [peroxisome] => 5-amino-2-oxopentanoic acid [cytosol]
